USP19 (Homo sapiens): relations recorded in Comparative Toxicogenomics Database
This database curates links between chemicals and genes. Its gene-to-gene pairs are inferred by rule, often only because both genes are linked to the same chemical, so the cited papers may not show a direct effect.

USP19 has its state changed by OGA.
USP19 is affected by 2,4-D [PMID 15878651]; acrolein [PMID 32699268, 32845096]; alpha-pinene [PMID 32699268]; aristolochic acid A [PMID 33212167]; atrazine [PMID 22378314]; enzyme inhibitor [PMID 23301498]; gallic acid [PMID 34408198]; ivermectin [PMID 32959892]; ozone [PMID 32699268, 32845096, 35430440]; paracetamol [PMID 22230336]; sunitinib [PMID 31533062]; volatile organic compound [PMID 32699268].